A compound

Properties
  Formula: C30H39N9O12
  Exact mass: 717.2718
  Mol weight: 717.68

Reactions
  this compound + L-Homocysteine <=> Tetrahydropteroyltri-L-glutamate + L-Methionine (R04405, EC 2.1.1.14)
  Selenohomocysteine + this compound <=> L-Selenomethionine + Tetrahydropteroyltri-L-glutamate (R09365, EC 2.1.1.13, 2.1.1.14)

The compound described above: 5-Methyltetrahydropteroyltri-L-glutamate
KEGG compound C04489

Cross-references
  PubChem: 7108
  ChEBI: 17614
  J-GLOBAL: J2.751.522C
